SuxR regulon
Xanthomonas axonopodis pv. citri str. 306, RegPrecise 3

Biological process: Sucrose utilization
Effector: Sucrose
Regulator family: LacI
Regulator locus tag: XAC3487
Regulog: SuxR - Xanthomonadales
Regulator type: Transcription factor
Regulation mode: repressor
Size: 3 genes in 2 operons
Method: comparative genomics reconstruction; positions are relative to the first gene's start codon

Regulated operons:
- sut1. Site: CGTTACAATCGATTGCAACG at -78 (score 7.3). Genes: sut1 (XAC3488): Sucrose transport protein SUT1.
- omp_suc-ams. Site: CGTTGCAATCGATTGTAACG at -190 (score 7.3). Genes: omp_suc (XAC3489): Predicted sucrose-specific outer membrane transporter, TonB-dependent; ams (XAC3490): Amylosucrase.
